Pathway: D-alanine biosynthesis
Organism: Streptococcus pneumoniae (strain ATCC BAA-255 / R6)

Class: Amino-acid biosynthesis

Sub-pathway: D-alanine from L-alanine
Step 1 of 1: Alanine racemase, gene alr (spr1540), UniProt P0A2W9, EC 5.1.1.1
  L-alanine = D-alanine [RHEA:20249]
  Cofactors: pyridoxal 5'-phosphate
  Function: Catalyzes the interconversion of L-alanine and D-alanine. May also act on other amino acids.
  Evidence for the pathway: by sequence model
